MNXR154358: Acyl-CoA oxidase (20:0)

Reaction: (2E)-eicosenoyl-CoA + FADH2 = eicosanoyl-CoA + FAD
Not balanced or not checked.
Compounds:
- (2E)-eicosenoyl-CoA (MNXM1092946; biggM:eicos2coa)
- FADH2 (MNXM1105762; chebi:58307), C27H33N9O15P2, charge -2, SMILES CC1=CC2=C(C=C1C)N(C[C@H](O)[C@H](O)[C@H](O)COP(=O)([O-])OP(=O)([O-])OC[C@H]1O[C@@H](N3C=NC4=C3N=CN=C4N)[C@H](O)[C@@H]1O)C1=C(N2)C(=O)NC(=O)N1
- eicosanoyl-CoA (MNXM1103962; chebi:57380), C41H70N7O17P3S, charge -4, SMILES CCCCCCCCCCCCCCCCCCCC(=O)SCCNC(=O)CCNC(=O)[C@H](O)C(C)(C)COP(=O)([O-])OP(=O)([O-])OC[C@H]1O[C@@H](N2C=NC3=C2N=CN=C3N)[C@H](O)[C@@H]1OP(=O)([O-])[O-]
- FAD (MNXM1364149; chebi:57692), C27H33N9O15P2, charge 0, SMILES CC1=CC2=C(C=C1C)N(C[C@H](O)[C@H](O)[C@H](O)COP(=O)(O)OP(=O)(O)OC[C@H]1O[C@@H](N3C=NC4=C3N=CN=C4N)[C@H](O)[C@@H]1O)C1=NC(=O)NC(=O)C1=N2

The same reaction in each source database:
- BiGG ACOAOX200_x (Acyl-CoA oxidase (20:0)): Flavin adenine dinucleotide reduced + (2E)-eicosenoyl-CoA = Arachidyl coenzyme A + Flavin adenine dinucleotide oxidized
